RGP1 (SGD:S000002544)
GO-CAM causal activity model. Organism: Saccharomyces cerevisiae S288C.

Annotated activities:
- RGP1 acts in retrograde transport, endosome to Golgi [PMID 11082047]
Other statements:
- RGP1 (contributes to guanyl-nucleotide exchange factor activity (input YPT6)) [PMID 10990452]
- RGP1 (contributes to guanyl-nucleotide exchange factor activity) [PMID 10990452]
- RGP1 (located in Golgi apparatus) [PMID 10990452]
- RGP1 (located in Golgi membrane) [PMID 10990452]
- RGP1 (part of Ric1-Rgp1 guanyl-nucleotide exchange factor complex) [PMID 10990452]
- RGP1 (part of guanyl-nucleotide exchange factor complex) [PMID 10990452]